BioModels MODEL1111240000: Huthmacher2010_MetabolicNetwork_P.falciparum (part 7 of 9)

Publication: PMID 20807400

This model is from the article:
Antimalarial drug targets in Plasmodium falciparum predicted by stage-specific metabolic network analysis.
Huthmacher C, Hoppe A, Bulik S, Holzhütter HG. BMC Syst Biol. 2010 Aug 31;4:120. 20807400 ,
Abstract:
BACKGROUND:
Despite enormous efforts to combat malaria the disease still afflicts up to half a billion people each year of which more than one million die. Currently no approved vaccine is available and resistances to antimalarials are widely spread. Hence, new antimalarial drugs are urgently needed. RESULTS:
Here, we present a computational analysis of the metabolism of Plasmodium falciparum, the deadliest malaria pathogen. We assembled a compartmentalized metabolic model and predicted life cycle stage specific metabolism with the help of a flux balance approach that integrates gene expression data. Predicted metabolite exchanges between parasite and host were found to be in good accordance with experimental findings when the parasite's metabolic network was embedded into that of its host (erythrocyte). Knock-out simulations identified 307 indispensable metabolic reactions within the parasite. 35 out of 57 experimentally demonstrated essential enzymes were recovered and another 16 enzymes, if additionally the assumption was made that nutrient uptake from the host cell is limited and all reactions catalyzed by the inhibited enzyme are blocked. This predicted set of putative drug targets, shown to be enriched with true targets by a factor of at least 2.75, was further analyzed with respect to homology to human enzymes, functional similarity to therapeutic targets in other organisms and their predicted potency for prophylaxis and disease treatment. CONCLUSIONS:
The results suggest that the set of essential enzymes predicted by our flux balance approach represents a promising starting point for further drug development.

714. R07604_m: Enzyme N6-(lipoyl)lysine [mitochondrion] + 2-Methyl-1-hydroxybutyl-ThPP <=> Thiamin diphosphate [mitochondrion] + [Dihydrolipoyllysine-residue (2-methylpropanoyl)transferase]S-(2-methylbutanoyl)dihydrolipoyllysine
715. R00722_m: ATP [mitochondrion] + IDP [mitochondrion] <=> ADP [mitochondrion] + ITP [mitochondrion]
716. R02239_c: Phosphatidate [cytosol] + H2O [cytosol] <=> 1,2-Diacyl-sn-glycerol [cytosol] + Orthophosphate [cytosol]
717. T386: ADP [cytosol] <=> ADP [apicoplast]
718. Q00125_a: Oxygen [apicoplast] + Stearoyl-[acyl-carrier protein] [apicoplast] + 2 H+ [apicoplast] + 2 Ferrocytochrome b5 [apicoplast] <=> 2 Ferricytochrome b5 [apicoplast] + Oleoyl-[acyl-carrier protein] [apicoplast] + 2 H2O [apicoplast]
719. R08237_c: 5-Phospho-alpha-D-ribose 1-diphosphate [cytosol] + 6-Mercaptopurin <=> Pyrophosphate [cytosol] + 9-(5-Phospho-1-ribofuranosyl)-6-mercaptopurine
720. T25: L-Histidine [cytosol_host] <=> L-Histidine [cytosol]
721. R03656_c: tRNA(Ile) [cytosol] + ATP [cytosol] + L-Isoleucine [cytosol] <=> L-Isoleucyl-tRNA(Ile) [cytosol] + Pyrophosphate [cytosol] + AMP [cytosol]
722. T153: L-Histidine [cytosol] + H+ [cytosol] <=> H+ [apicoplast] + L-Histidine [apicoplast]
723. T129: H+ [food_vacuole] + Fe2+ [cytosol] <=> H+ [cytosol] + Fe2+ [food_vacuole]
724. R02052_c: Phosphatidylethanolamine [cytosol] + H2O [cytosol] <=> 1,2-Diacyl-sn-glycerol [cytosol] + Ethanolamine phosphate
725. R03545_a: H+ [apicoplast] + NADPH [apicoplast] + Butanal <=> 1-Butanol + NADP+ [apicoplast]
726. T391: CDP [cytosol] <=> CDP [mitochondrion]
727. R01737_c: ATP [cytosol] + D-Gluconic acid <=> 6-Phospho-D-gluconate + ADP [cytosol]
728. R07891_c: Acetyl-CoA [cytosol] + OPC6-CoA <=> CoA [cytosol] + 3-Oxo-OPC8-CoA
729. Q00083_a: Reduced flavodoxin [apicoplast] + NADP+ [apicoplast] <=> Oxidized flavodoxin [apicoplast] + H+ [apicoplast] + NADPH [apicoplast]
730. T120: Dipeptide [cytosol] + ATP [cytosol] + H2O [cytosol] <=> Dipeptide [golgi] + Orthophosphate [cytosol] + ADP [cytosol]
731. R02058_c: Acetyl-CoA [cytosol] + D-Glucosamine 6-phosphate [cytosol] <=> N-Acetyl-D-glucosamine 6-phosphate + CoA [cytosol]
732. Q00055_c: (S)-Lactate [cytosol] + Quinone <=> Hydroquinone + Pyruvate [cytosol]
733. R03038_c: ATP [cytosol] + tRNA(Ala) [cytosol] + L-Alanine [cytosol] <=> Pyrophosphate [cytosol] + AMP [cytosol] + L-Alanyl-tRNA [cytosol]
734. T79: ATP [cytosol] + Phosphatidylcholine [cytosol_host] <=> Orthophosphate [cytosol] + ADP [cytosol] + Phosphatidylcholine [cytosol]
735. R03662_c: ATP [cytosol] + L-Serine [cytosol] + tRNA(Ser) [cytosol] <=> L-Seryl-tRNA(Ser) [cytosol] + Pyrophosphate [cytosol] + AMP [cytosol]
736. T376: GMP [cytosol] <=> GMP [mitochondrion]
737. T380: AMP [cytosol] <=> AMP [apicoplast]
738. T325: tRNA(Val) [cytosol] <=> tRNA(Val) [apicoplast]
739. R04726_a: Malonyl-[acyl-carrier protein] [apicoplast] + Dodecanoyl-[acyl-carrier protein] <=> 3-Oxotetradecanoyl-[acp] + CO2 [apicoplast] + Acyl-carrier protein [apicoplast]
740. R02163_m: Ubiquinol [mitochondrion] + NAD+ [mitochondrion] <=> NADH [mitochondrion] + Ubiquinone [mitochondrion] + H+ [mitochondrion]
741. T147: H+ [cytosol] + L-Methionine [cytosol] <=> H+ [apicoplast] + L-Methionine [apicoplast]
742. T20: L-Phenylalanine [cytosol_host] <=> L-Phenylalanine [cytosol]
743. R03646_a: tRNA(Arg) [apicoplast] + ATP [apicoplast] + L-Arginine [apicoplast] <=> L-Arginyl-tRNA(Arg) [apicoplast] + AMP [apicoplast] + Pyrophosphate [apicoplast]
744. R06891_a: NAD+ [apicoplast] + 1-(4'-Hydroxyphenyl)ethanol <=> NADH [apicoplast] + H+ [apicoplast] + 4'-Hydroxyacetophenone
745. R01698_m: Dihydrolipoamide [mitochondrion] + NAD+ [mitochondrion] <=> Lipoamide [mitochondrion] + NADH [mitochondrion] + H+ [mitochondrion]
746. T119: Dipeptide [cytosol] + ATP [cytosol] + H2O [cytosol] <=> Dipeptide [endoplasmic_reticulum] + Orthophosphate [cytosol] + ADP [cytosol]
747. T284: L-Proline [cytosol] <=> L-Proline [apicoplast]
748. R02322_c: Nicotinamide D-ribonucleotide + H2O [cytosol] <=> Nicotinate D-ribonucleotide + NH3 [cytosol]
749. R01468_c: ATP [cytosol] + Ethanolamine [cytosol] <=> ADP [cytosol] + Ethanolamine phosphate
750. R01210_m: 3-Methyl-2-oxobutanoic acid + CoA [mitochondrion] + NAD+ [mitochondrion] <=> NADH [mitochondrion] + CO2 [mitochondrion] + 2-Methylpropanoyl-CoA + H+ [mitochondrion]
751. T301: tRNA(Pro) [cytosol] <=> tRNA(Pro) [mitochondrion]
752. R00236_c: CoA [cytosol] + Acetyl adenylate <=> Acetyl-CoA [cytosol] + AMP [cytosol]
753. R06735_a: Tropine <=> Acetyltropine
754. Q00197_c: Fe2+ [cytosol] + Protein [cytosol] <=> Oxidized ferredoxin [cytosol]
755. Q00161_n: 0.31 UTP [nucleus] + 0.26 GTP [nucleus] + 0.24 ATP [nucleus] + 0.19 CTP [nucleus] <=> Pyrophosphate [nucleus] + tRNA(Asn) [nucleus]
756. R04125_c: Tetrahydrofolate [cytosol] + S-Aminomethyldihydrolipoylprotein [cytosol] <=> 5,10-Methylenetetrahydrofolate [cytosol] + Dihydrolipoylprotein [cytosol] + NH3 [cytosol]
757. R01009_c: Dolichyl phosphate [cytosol] + GDP-mannose [cytosol] <=> GDP [cytosol] + Dolichyl phosphate D-mannose [cytosol]
758. R02422_c: H2O [cytosol] + Allantoate <=> Urea + (-)-Ureidoglycolate
759. R02596_m: Coniferyl alcohol [mitochondrion] <=> Guaiacyl lignin [mitochondrion]
760. R00418_c: UDP-N-acetyl-D-glucosamine [cytosol] <=> UDP-N-acetyl-D-galactosamine
761. T356: S-Adenosyl-L-homocysteine [food_vacuole] <=> S-Adenosyl-L-homocysteine [cytosol]
762. Q00164_n: 0.32 UTP [nucleus] + 0.2 GTP [nucleus] + 0.31 ATP [nucleus] + 0.17 CTP [nucleus] <=> Pyrophosphate [nucleus] + tRNA(Gln) [nucleus]
763. T257: UTP [cytosol] <=> UTP [mitochondrion]
764. T318: tRNA(Lys) [cytosol] <=> tRNA(Lys) [apicoplast]
765. T77: ATP [cytosol] + Phosphatidylethanolamine [cytosol_host] <=> Phosphatidylethanolamine [cytosol] + Orthophosphate [cytosol] + ADP [cytosol]
766. R03657_m: tRNA(Leu) [mitochondrion] + ATP [mitochondrion] + L-Leucine [mitochondrion] <=> Pyrophosphate [mitochondrion] + AMP [mitochondrion] + L-Leucyl-tRNA [mitochondrion]
767. R07833_a: CoA [apicoplast] + 3-Hydroxy-5-oxohexanoyl-CoA <=> Acetyl-CoA [apicoplast] + (S)-3-Hydroxybutanoyl-CoA
768. R00946_c: L-Homocysteine [cytosol] + 5-Methyltetrahydrofolate <=> Tetrahydrofolate [cytosol] + L-Methionine [cytosol]
769. R00434_c: GTP [cytosol] <=> Pyrophosphate [cytosol] + 3',5'-Cyclic GMP
770. Q00187_c: 0.1327 Octadecanoic acid [cytosol] + 0.1233 Linoleate [cytosol] + 0.3232 Hexadecanoic acid [cytosol] + 0.2482 (9Z)-Octadecenoic acid [cytosol] + 0.0214 (9Z)-Hexadecenoic acid [cytosol] <=> 0.8488 Fatty acid [cytosol]
771. R02003_c: Isopentenyl diphosphate [cytosol] + Geranyl diphosphate <=> Pyrophosphate [cytosol] + trans,trans-Farnesyl diphosphate [cytosol]
772. Q00140_m: (S)-3-Methyl-2-oxopentanoic acid [mitochondrion] + CoA [mitochondrion] + NAD+ [mitochondrion] <=> NADH [mitochondrion] + CO2 [mitochondrion] + (S)-2-Methylbutanoyl-CoA [mitochondrion]
773. Q00122_c: Pyridoxine phosphate + H2O [cytosol] <=> Orthophosphate [cytosol] + Pyridoxine
774. R01518_c: 2-Phospho-D-glycerate <=> 3-Phospho-D-glycerate
775. R00415_c: N-Acetyl-D-glucosamine 1-phosphate + UTP [cytosol] <=> Pyrophosphate [cytosol] + UDP-N-acetyl-D-glucosamine [cytosol]
776. R02747_m: 2-Acyl-sn-glycero-3-phosphocholine [mitochondrion] + H2O [mitochondrion] <=> sn-glycero-3-Phosphocholine [mitochondrion] + Fatty acid [mitochondrion]
777. R00645_m: Ascorbate [mitochondrion] <=> Monodehydroascorbate + H+ [mitochondrion]
778. Q00150_c: H+ [cytosol] + Dihydroceramide + Oxygen [cytosol] + NADH [cytosol] <=> NAD+ [cytosol] + 2 H2O [cytosol] + N-Acylsphingosine [cytosol]
779. R00212_c: Acetyl-CoA [cytosol] + Formate [cytosol] <=> CoA [cytosol] + Pyruvate [cytosol]
780. R03652_c: L-Glutamine [cytosol] + tRNA(Gln) [cytosol] + ATP [cytosol] <=> Pyrophosphate [cytosol] + AMP [cytosol] + Glutaminyl-tRNA [cytosol]
781. R04961_a: NAD+ [apicoplast] + Decanoyl-[acp] <=> NADH [apicoplast] + H+ [apicoplast] + trans-Dec-2-enoyl-[acp] [apicoplast]
782. T277: L-Asparagine [cytosol] <=> L-Asparagine [mitochondrion]
783. R02030_c: CDP-diacylglycerol [cytosol] + Phosphatidylglycerol [cytosol] <=> Cardiolipin [cytosol] + CMP [cytosol]
784. R00940_c: Tetrahydrofolate [cytosol] + 2 NADP+ [cytosol] <=> 2 NADPH [cytosol] + Folate [cytosol] + 2 H+ [cytosol]
785. Q00080_m: Ubiquinol [mitochondrion] + 2 Cytochrome c oxidized [mitochondrion] <=> 2 Cytochrome c [mitochondrion] + active-cytochrome-c-reductase + Ubiquinone [mitochondrion] + H+-pumped [mitochondrion]
786. R02196_a: NAD+ [apicoplast] + H2O [apicoplast] + L-Isoleucine [apicoplast] <=> NADH [apicoplast] + H+ [apicoplast] + (S)-3-Methyl-2-oxopentanoic acid [apicoplast] + NH3 [apicoplast]
787. R03504_c: 2-Amino-4-hydroxy-6-(D-erythro-1,2,3-trihydroxypropyl)-7,8-dihydropteridine <=> 2-Amino-4-hydroxy-6-hydroxymethyl-7,8-dihydropteridine + Glycolaldehyde
788. R04535_c: (3R)-3-Hydroxydecanoyl-[acyl-carrier protein] [cytosol] <=> H2O [cytosol] + trans-Dec-2-enoyl-[acp] [cytosol]
789. R00761_c: Orthophosphate [cytosol] + D-Fructose 6-phosphate [cytosol] <=> H2O [cytosol] + D-Erythrose 4-phosphate + Acetyl phosphate
790. T242: tRNA(Phe) [nucleus] <=> tRNA(Phe) [cytosol]
791. Q00181_a: 0.01 L-Cysteinyl-tRNA(Cys) [apicoplast] + 0.03 L-Threonyl-tRNA(Thr) [apicoplast] + 0.02 L-Prolyl-tRNA(Pro) [apicoplast] + 0.13 L-Lysyl-tRNA [apicoplast] + 0.02 L-Valyl-tRNA(Val) [apicoplast] + 0.01 L-Histidyl-tRNA(His) [apicoplast] + 0.11 L-Tyrosyl-tRNA(Tyr) [apicoplast] + 0.01 L-Methionyl-tRNA [apicoplast] + 0.02 Glutaminyl-tRNA [apicoplast] + 0.004 L-Tryptophanyl-tRNA(Trp) [apicoplast] + 0.06 L-Phenylalanyl-tRNA(Phe) [apicoplast] + 0.02 L-Aspartyl-tRNA(Asp) [apicoplast] + 0.15 L-Asparaginyl-tRNA(Asn) [apicoplast] + 0.01 L-Arginyl-tRNA(Arg) [apicoplast] + 0.03 Glycyl-tRNA(Gly) [apicoplast] + 0.01 L-Alanyl-tRNA [apicoplast] + 0.18 L-Isoleucyl-tRNA(Ile) [apicoplast] + 0.02 L-Glutamyl-tRNA(Glu) [apicoplast] + 0.13 L-Leucyl-tRNA [apicoplast] + 3 mRNA_a + 2 GTP [apicoplast] + 0.05 L-Seryl-tRNA(Ser) [apicoplast] <=> 0.24 GMP [apicoplast] + 0.02 tRNA(Asp) [apicoplast] + 0.15 CMP [apicoplast] + 0.03 tRNA(Thr) [apicoplast] + 1.38 AMP [apicoplast] + 0.03 tRNA(Gly) [apicoplast] + 0.01 tRNA(Arg) [apicoplast] + 0.02 tRNA(Pro) [apicoplast] + 0.02 tRNA(Val) [apicoplast] + 0.13 tRNA(Lys) [apicoplast] + 0.01 tRNA(Ala) [apicoplast] + 0.01 tRNA(His) [apicoplast] + 0.13 tRNA(Leu) [apicoplast] + 0.05 tRNA(Ser) [apicoplast] + 0.01 tRNA(Met) [apicoplast] + 0.11 tRNA(Tyr) [apicoplast] + 0.004 tRNA(Trp) [apicoplast] + 0.18 tRNA(Ile) [apicoplast] + 1.2 UMP [apicoplast] + Protein [apicoplast] + 0.01 tRNA(Cys) [apicoplast] + 0.06 tRNA(Phe) [apicoplast] + 0.02 tRNA(Gln) [apicoplast] + 2 Orthophosphate [apicoplast] + 2 GDP [apicoplast] + 0.02 tRNA(Glu) [apicoplast] + 0.15 tRNA(Asn) [apicoplast]
792. R04963_a: Malonyl-[acyl-carrier protein] [apicoplast] + Decanoyl-[acp] <=> 3-Oxododecanoyl-[acp] + CO2 [apicoplast] + Acyl-carrier protein [apicoplast]
793. R05577_c: ATP [cytosol] + tRNA(Asp) [cytosol] + L-Aspartate [cytosol] <=> AMP [cytosol] + Pyrophosphate [cytosol] + L-Aspartyl-tRNA(Asp) [cytosol]
794. Q00148_c: toxic nucleophile [cytosol] + Glutathione [cytosol] <=> active-glutathione-transferase [cytosol] + R-S-Glutathione [cytosol]
795. R00112_m: NADPH [mitochondrion] + NAD+ [mitochondrion] <=> NADH [mitochondrion] + NADP+ [mitochondrion]
796. Q00120_c: CoA [cytosol] + Linoleate [cytosol] + ATP [cytosol] <=> Pyrophosphate [cytosol] + AMP [cytosol] + Linoleoyl-CoA [cytosol]
797. R00602_a: Methanol [apicoplast] + H2O2 [apicoplast] <=> Formaldehyde [apicoplast] + 2 H2O [apicoplast]
798. R07034_m: 5(S)-HPETE [mitochondrion] + 2 Glutathione [mitochondrion] <=> 5(S)-HETE [mitochondrion] + Glutathione disulfide [mitochondrion] + H2O [mitochondrion]
799. T166: Copper [cytosol] + ATP [cytosol] + H2O [cytosol] <=> Copper [apicoplast] + Orthophosphate [cytosol] + ADP [cytosol]
800. T70: Sulfate [cytosol_host] <=> Sulfate [cytosol]
801. R02541_c: H2O [cytosol] + Sphingomyelin <=> Choline phosphate + N-Acylsphingosine [cytosol]
802. R04231_c: CTP [cytosol] + L-Cysteine [cytosol] + D-4'-Phosphopantothenate <=> Pyrophosphate [cytosol] + (R)-4'-Phosphopantothenoyl-L-cysteine + CMP [cytosol]
803. R00191_c: H2O [cytosol] + 3',5'-Cyclic AMP [cytosol] <=> AMP [cytosol]
804. T278: L-Glutamine [cytosol] <=> L-Glutamine [mitochondrion]
805. T206: L-Tryptophan [food_vacuole] <=> L-Tryptophan [cytosol]
806. T316: tRNA(Ile) [cytosol] <=> tRNA(Ile) [apicoplast]
807. R02222_a: Oxygen [apicoplast] + 2 H+ [apicoplast] + 2 Ferrocytochrome b5 [apicoplast] + Stearoyl-CoA [apicoplast] <=> Oleoyl-CoA [apicoplast] + 2 Ferricytochrome b5 [apicoplast] + H2O [apicoplast]
808. R05636_a: (2R)-2-Hydroxy-3-(phosphonooxy)-propanal [apicoplast] + Pyruvate [apicoplast] <=> CO2 [apicoplast] + 1-Deoxy-D-xylulose 5-phosphate [apicoplast]
809. R08657_m: Ubiquinone [mitochondrion] + sn-Glycerol 3-phosphate [mitochondrion] <=> Glycerone phosphate [mitochondrion] + Ubiquinol [mitochondrion]
810. R01270_c: Nicotinamide D-ribonucleotide + H2O [cytosol] <=> Nicotinamide [cytosol] + D-Ribose 5-phosphate [cytosol]
811. Q00065_c: CTP [cytosol] + GDP-mannose [cytosol] <=> dCTP [cytosol] + H2O [cytosol] + Oxidized flavodoxin [cytosol]
812. R04960_a: Malonyl-[acyl-carrier protein] [apicoplast] + Octanoyl-[acp] [apicoplast] <=> CO2 [apicoplast] + 3-Oxodecanoyl-[acp] + Acyl-carrier protein [apicoplast]
813. T400: NADPH [cytosol] <=> NADPH [mitochondrion]
814. Q00015_c: 4 Cytochrome c [cytosol] + Oxygen [cytosol] <=> H+-pumped [cytosol] + 2 H2O [cytosol] + 4 Cytochrome c oxidized [cytosol]
815. R07763_a: 3-Oxostearoyl-[acp] + H+ [apicoplast] + NADPH [apicoplast] <=> 3-Hydroxyoctadecanoyl-[acp] [apicoplast] + NADP+ [apicoplast]
816. Q00125_er: Oxygen [endoplasmic_reticulum] + 2 Ferrocytochrome b5 [endoplasmic_reticulum] + 2 H+ [endoplasmic_reticulum] + Stearoyl-[acyl-carrier protein] [endoplasmic_reticulum] <=> 2 H2O [endoplasmic_reticulum] + Oleoyl-[acyl-carrier protein] [endoplasmic_reticulum] + 2 Ferricytochrome b5 [endoplasmic_reticulum]
817. T69: Glycerol [cytosol_host] <=> Glycerol [cytosol]
818. R03530_c: dIDP [cytosol] + ATP [cytosol] <=> dITP [cytosol] + ADP [cytosol]
819. R03066_c: 2-Amino-4-hydroxy-6-hydroxymethyl-7,8-dihydropteridine + 4-Aminobenzoate [cytosol] <=> H2O [cytosol] + Dihydropteroate
820. T22: L-Cysteine [cytosol_host] <=> L-Cysteine [cytosol]
821. Q00129_er: 2 Fe2+ [endoplasmic_reticulum] + protein-S-sulfanylcysteine [endoplasmic_reticulum] + Reduced ferredoxin [endoplasmic_reticulum] <=> Protein L-cysteine [endoplasmic_reticulum] + Oxidized ferredoxin [endoplasmic_reticulum] + Fe-S complex [endoplasmic_reticulum]
822. R03083_c: 2-Dehydro-3-deoxy-D-arabino-heptonate 7-phosphate <=> Orthophosphate [cytosol] + 3-Dehydroquinate
823. T374: CMP [cytosol] <=> CMP [apicoplast]
824. R01665_a: ATP [apicoplast] + dCMP <=> ADP [apicoplast] + dCDP [apicoplast]
825. R03919_a: Sinapyl alcohol [apicoplast] <=> Syringyl lignin [apicoplast]
826. Q00082_c: Acetyl-CoA [cytosol] + Malonyl-[acyl-carrier protein] [cytosol] <=> CoA [cytosol] + Acetoacetyl-[acp] [cytosol] + CO2 [cytosol]
827. R01397_c: Carbamoyl phosphate [cytosol] + L-Aspartate [cytosol] <=> N-Carbamoyl-L-aspartate [cytosol] + Orthophosphate [cytosol]
828. T145: L-Glutamine [cytosol] + H+ [cytosol] <=> H+ [apicoplast] + L-Glutamine [apicoplast]
829. R00256_c: L-Glutamine [cytosol] + H2O [cytosol] <=> L-Glutamate [cytosol] + NH3 [cytosol]
830. R04953_a: (R)-3-Hydroxyhexanoyl-[acp] [apicoplast] + NADP+ [apicoplast] <=> 3-Oxohexanoyl-[acp] + H+ [apicoplast] + NADPH [apicoplast]
831. Q00093_c: Genistein [cytosol] + Dimethylallyl diphosphate [cytosol] <=> isowighteone [cytosol] + Pyrophosphate [cytosol]
832. R03905_a: ADP [apicoplast] + Orthophosphate [apicoplast] + L-Glutamate [apicoplast] + Glutaminyl-tRNA [apicoplast] <=> L-Glutamyl-tRNA(Gln) [apicoplast] + L-Glutamine [apicoplast] + ATP [apicoplast] + H2O [apicoplast]
833. T10: Guanosine [cytosol_host] <=> Guanosine [cytosol]
834. T288: tRNA(Arg) [cytosol] <=> tRNA(Arg) [mitochondrion]
835. R04428_a: (3R)-3-Hydroxybutanoyl-[acyl-carrier protein] [apicoplast] <=> But-2-enoyl-[acyl-carrier protein] [apicoplast] + H2O [apicoplast]
836. R04867_n: S-Adenosyl-L-methionine [nucleus] + Protein N6,N6-dimethyl-L-lysine <=> S-Adenosyl-L-homocysteine [nucleus] + Protein N6,N6,N6-trimethyl-L-lysine
837. T123: ATP [cytosol] + H2O [cytosol] + Calcium [cytosol] <=> Calcium [endoplasmic_reticulum] + Orthophosphate [cytosol] + ADP [cytosol]
838. T232: tRNA(Asp) [nucleus] <=> tRNA(Asp) [cytosol]
839. T347: Protein [cytosol] <=> Protein [endoplasmic_reticulum]
840. R03648_m: tRNA(Asn) [mitochondrion] + ATP [mitochondrion] + L-Asparagine [mitochondrion] <=> Pyrophosphate [mitochondrion] + AMP [mitochondrion] + L-Asparaginyl-tRNA(Asn) [mitochondrion]
841. R03919_m: Sinapyl alcohol [mitochondrion] <=> Syringyl lignin [mitochondrion]
842. T179: Porphobilinogen [apicoplast] <=> Porphobilinogen [cytosol]
843. R03435_c: H2O [cytosol] + 1-Phosphatidyl-D-myo-inositol 4,5-bisphosphate <=> 1,2-Diacyl-sn-glycerol [cytosol] + D-myo-Inositol 1,4,5-trisphosphate
844. T407: Oxaloacetate [cytosol] <=> Oxaloacetate [mitochondrion]
845. R07475_m: Isopentenyl diphosphate [mitochondrion] + Geranylgeranyl diphosphate [mitochondrion] <=> Pyrophosphate [mitochondrion] + all-trans-Pentaprenyl diphosphate
846. R07767_a: Protein N6-(octanoyl)lysine [apicoplast] + 2 Sulfur [apicoplast] + 2 S-Adenosyl-L-methionine [apicoplast] <=> Protein N6-(lipoyl)lysine [apicoplast] + 2 5'-Deoxyadenosine [apicoplast] + 2 L-Methionine [apicoplast]
847. T271: L-Methionine [cytosol] <=> L-Methionine [mitochondrion]
848. R00189_c: ATP [cytosol] + Deamino-NAD+ + NH3 [cytosol] <=> Pyrophosphate [cytosol] + AMP [cytosol] + NAD+ [cytosol]
849. R03416_a: 1-Acyl-sn-glycero-3-phosphoethanolamine [apicoplast] + H2O [apicoplast] <=> sn-glycero-3-Phosphoethanolamine [apicoplast] + Fatty acid [apicoplast]
850. R00149_c: 2 ATP [cytosol] + H2O [cytosol] + CO2 [cytosol] + NH3 [cytosol] <=> Carbamoyl phosphate [cytosol] + Orthophosphate [cytosol] + 2 ADP [cytosol]
851. R07058_a: 13(S)-HODE + NAD+ [apicoplast] <=> NADH [apicoplast] + H+ [apicoplast] + 13-OxoODE
852. T229: tRNA(Ala) [nucleus] <=> tRNA(Ala) [cytosol]
853. T211: L-Glutamine [food_vacuole] <=> L-Glutamine [cytosol]
854. T255: ATP [cytosol] <=> ATP [mitochondrion]
855. R05052_c: 2-Oxoglutarate [cytosol] + L-erythro-4-Hydroxyglutamate <=> D-4-Hydroxy-2-oxoglutarate + L-Glutamate [cytosol]
856. T197: Glycine [food_vacuole] <=> Glycine [cytosol]
857. Q00010_c: N,N-Dimethylglycine [cytosol] + NAD+ [cytosol] + H2O [cytosol] <=> Sarcosine [cytosol] + H+ [cytosol] + NADH [cytosol] + Formaldehyde [cytosol]
858. T57: Choline [cytosol_host] <=> Choline [cytosol]
859. R03393_c: H2O [cytosol] + 1D-myo-Inositol 1,4-bisphosphate <=> Orthophosphate [cytosol] + myo-Inositol 4-phosphate
860. T133: ATP [cytosol] + ADP [mitochondrion] <=> ATP [mitochondrion] + ADP [cytosol]
861. R03269_c: (R)-4'-Phosphopantothenoyl-L-cysteine <=> Pantetheine 4'-phosphate + CO2 [cytosol]
862. T348: Pyruvate [cytosol] <=> Pyruvate [mitochondrion]
863. T351: NAD+ [cytosol] <=> NAD+ [apicoplast]
864. R08359_c: Cadaverine + S-Adenosylmethioninamine <=> C16565_c + 5'-Methylthioadenosine
865. T220: dATP [cytosol] <=> dATP [nucleus]
866. T367: Phosphatidate [apicoplast] <=> Phosphatidate [cytosol]
867. R03332_c: 1-Phosphatidyl-D-myo-inositol + H2O [cytosol] <=> 1,2-Diacyl-sn-glycerol [cytosol] + Inositol 1-phosphate
868. T28: L-Valine [cytosol_host] <=> L-Valine [cytosol]
869. T370: FAD [cytosol] <=> FAD [mitochondrion]
870. R01016_c: Glycerone phosphate [cytosol] <=> Methylglyoxal [cytosol] + Orthophosphate [cytosol]
871. T112: UMP [golgi] + UDP-D-galactose [cytosol] <=> UDP-D-galactose [golgi] + UMP [cytosol]
872. Q00160_n: 0.28 UTP [nucleus] + 0.25 GTP [nucleus] + 0.28 ATP [nucleus] + 0.19 CTP [nucleus] <=> Pyrophosphate [nucleus] + tRNA(Arg) [nucleus]
873. R07672_c: GDP-mannose [cytosol] <=> GDP-L-gulose
874. R03471_c: ATP [cytosol] + 4-Amino-5-hydroxymethyl-2-methylpyrimidine [cytosol] <=> 4-Amino-2-methyl-5-phosphomethylpyrimidine + ADP [cytosol]
875. R08095_c: CoA [cytosol] + C16471_c <=> Acetyl-CoA [cytosol] + 3-Methylcrotonyl-CoA
876. R07603_m: Thiamin diphosphate [mitochondrion] + (S)-3-Methyl-2-oxopentanoic acid [mitochondrion] <=> 2-Methyl-1-hydroxybutyl-ThPP + CO2 [mitochondrion]
877. T98: Sterol [cytosol_host] <=> Sterol [cytosol]
878. R08159_a: Tetradecanoyl-[acp] + H2O [apicoplast] <=> Tetradecanoic acid [apicoplast] + Acyl-carrier protein [apicoplast]
879. R00570_c: ATP [cytosol] + CDP [cytosol] <=> CTP [cytosol] + ADP [cytosol]
880. R06128_c: G10526_c + GDP-mannose [cytosol] <=> GDP [cytosol] + (alpha-D-Mannosyl)4-beta-D-mannosyl-diacetylchitobiosyldiphosphodolichol
881. T282: L-Lysine [cytosol] <=> L-Lysine [mitochondrion]
882. T75: Orthophosphate [cytosol_host] + Sodium [cytosol_host] <=> Sodium [cytosol] + Orthophosphate [cytosol]
883. T320: tRNA(Phe) [cytosol] <=> tRNA(Phe) [apicoplast]
884. R02038_c: CTP [cytosol] + Ethanolamine phosphate <=> Pyrophosphate [cytosol] + CDP-ethanolamine
885. T265: UTP [cytosol] <=> UTP [apicoplast]
886. R01829_c: D-Sedoheptulose 1,7-bisphosphate <=> D-Erythrose 4-phosphate + Glycerone phosphate [cytosol]
887. R03991_c: Acetyl-CoA [cytosol] + Tetradecanoyl-CoA <=> 3-Oxopalmitoyl-CoA + CoA [cytosol]
888. R00756_c: ATP [cytosol] + D-Fructose 6-phosphate [cytosol] <=> D-Fructose 1,6-bisphosphate + ADP [cytosol]
889. Q00119_c: CoA [cytosol] + ATP [cytosol] + (9Z)-Octadecenoic acid [cytosol] <=> Pyrophosphate [cytosol] + AMP [cytosol] + Oleoyl-CoA [cytosol]
890. R04983_m: 2-Hexaprenyl-6-methoxy-1,4-benzoquinone + S-Adenosyl-L-methionine [mitochondrion] <=> 2-Hexaprenyl-3-methyl-6-methoxy-1,4-benzoquinone + S-Adenosyl-L-homocysteine [mitochondrion]
891. T230: tRNA(Arg) [nucleus] <=> tRNA(Arg) [cytosol]
892. R06736_a: Pseudotropine <=> Acetylpseudotropine
893. R00428_c: GTP [cytosol] + H2O [cytosol] <=> Formamidopyrimidine nucleoside triphosphate
894. T139: Orthophosphate [apicoplast] + Phosphoenolpyruvate [cytosol] <=> Phosphoenolpyruvate [apicoplast] + Orthophosphate [cytosol]
895. Q00147_c: Thioredoxin [cytosol] + H2O2 [cytosol] <=> 2 H2O [cytosol] + Oxidized thioredoxin [cytosol]
896. T27: L-Asparagine [cytosol_host] <=> L-Asparagine [cytosol]
897. Q00184_a: Oxygen [apicoplast] + 2 H+ [apicoplast] + 2 Ferrocytochrome b5 [apicoplast] + Oleoyl-[acyl-carrier protein] [apicoplast] <=> Linoleoyl-[acyl-carrier protein] + 2 Ferricytochrome b5 [apicoplast] + H2O [apicoplast]
898. R00243_c: NAD+ [cytosol] + H2O [cytosol] + L-Glutamate [cytosol] <=> 2-Oxoglutarate [cytosol] + H+ [cytosol] + NH3 [cytosol] + NADH [cytosol]
899. T15: L-Glutamine [cytosol_host] <=> L-Glutamine [cytosol]
900. R00156_m: ATP [mitochondrion] + UDP [mitochondrion] <=> ADP [mitochondrion] + UTP [mitochondrion]
901. R02300_m: 5-Formyltetrahydrofolate [mitochondrion] <=> 5,10-Methenyltetrahydrofolate [mitochondrion] + H2O [mitochondrion]
902. Q00180_c: 0.005 L-Tryptophanyl-tRNA(Trp) [cytosol] + 0.03 Glycyl-tRNA(Gly) [cytosol] + 0.04 L-Phenylalanyl-tRNA(Phe) [cytosol] + 0.03 L-Arginyl-tRNA(Arg) [cytosol] + 0.14 L-Asparaginyl-tRNA(Asn) [cytosol] + 0.06 L-Tyrosyl-tRNA(Tyr) [cytosol] + 0.12 L-Lysyl-tRNA [cytosol] + 0.08 L-Leucyl-tRNA [cytosol] + 0.02 L-Histidyl-tRNA(His) [cytosol] + 0.04 L-Threonyl-tRNA(Thr) [cytosol] + 3 mRNA_n [cytosol] + 0.02 L-Cysteinyl-tRNA(Cys) [cytosol] + 0.02 L-Alanyl-tRNA [cytosol] + 2 GTP [cytosol] + 0.07 L-Glutamyl-tRNA(Glu) [cytosol] + 0.03 Glutaminyl-tRNA [cytosol] + 0.09 L-Isoleucyl-tRNA(Ile) [cytosol] + 0.06 L-Seryl-tRNA(Ser) [cytosol] + 0.04 L-Valyl-tRNA(Val) [cytosol] + 0.02 L-Prolyl-tRNA(Pro) [cytosol] + 0.06 L-Aspartyl-tRNA(Asp) [cytosol] + 0.02 L-Methionyl-tRNA [cytosol] <=> 0.07 tRNA(Glu) [cytosol] + 0.02 tRNA(Cys) [cytosol] + 0.09 tRNA(Ile) [cytosol] + 0.04 tRNA(Val) [cytosol] + 0.03 tRNA(Gly) [cytosol] + 0.005 tRNA(Trp) [cytosol] + 0.08 tRNA(Leu) [cytosol] + Protein [cytosol] + 0.294 CMP [cytosol] + 0.42 GMP [cytosol] + 0.03 tRNA(Gln) [cytosol] + 0.02 tRNA(Ala) [cytosol] + 2 Orthophosphate [cytosol] + 0.06 tRNA(Tyr) [cytosol] + 0.02 tRNA(Met) [cytosol] + 0.14 tRNA(Asn) [cytosol] + 0.04 tRNA(Phe) [cytosol] + 2 GDP [cytosol] + 1.35 AMP [cytosol] + 0.03 tRNA(Arg) [cytosol] + 0.93 UMP [cytosol] + 0.04 tRNA(Thr) [cytosol] + 0.12 tRNA(Lys) [cytosol] + 0.02 tRNA(His) [cytosol] + 0.02 tRNA(Pro) [cytosol] + 0.06 tRNA(Asp) [cytosol] + 0.06 tRNA(Ser) [cytosol]
903. T359: Geranylgeranyl diphosphate [mitochondrion] <=> Geranylgeranyl diphosphate [cytosol]
904. T215: L-Lysine [food_vacuole] <=> L-Lysine [cytosol]
905. Q00128_a: L-Cysteine [apicoplast] + Protein L-cysteine [apicoplast] <=> protein-S-sulfanylcysteine [apicoplast] + L-Alanine [apicoplast]
906. Q00126_er: Oxygen [endoplasmic_reticulum] + 2 Ferrocytochrome b5 [endoplasmic_reticulum] + 2 H+ [endoplasmic_reticulum] + Hexadecanoyl-[acp] [endoplasmic_reticulum] <=> 2 H2O [endoplasmic_reticulum] + 2 Ferricytochrome b5 [endoplasmic_reticulum] + C16520_er
907. R00703_c: (S)-Lactate [cytosol] + NAD+ [cytosol] <=> H+ [cytosol] + Pyruvate [cytosol] + NADH [cytosol]
908. R07762_a: Malonyl-[acyl-carrier protein] [apicoplast] + Hexadecanoyl-[acp] [apicoplast] <=> 3-Oxostearoyl-[acp] + CO2 [apicoplast] + Acyl-carrier protein [apicoplast]
909. R06146_m: Oxygen [mitochondrion] + NADPH [mitochondrion] + H+ [mitochondrion] + 2-Octaprenyl-3-methyl-6-methoxy-1,4-benzoquinone <=> 2-Octaprenyl-3-methyl-5-hydroxy-6-methoxy-1,4-benzoquinone + NADP+ [mitochondrion] + H2O [mitochondrion]
910. T398: 3',5'-Cyclic AMP [cytosol] <=> 3',5'-Cyclic AMP [apicoplast]
911. T338: Dimethylallyl diphosphate [cytosol] <=> Dimethylallyl diphosphate [mitochondrion]
912. Q00109_c: 4-carboxy-1-hydroxybutylthiamine diphosphate [cytosol] + Lipoamide [cytosol] <=> Thiamin diphosphate [cytosol] + S-Glutaryldihydrolipoamide [cytosol]
913. R01359_c: Acetate + Acetoacetyl-CoA [cytosol] <=> Acetyl-CoA [cytosol] + Acetoacetate
914. R02095_a: H2O [apicoplast] + dTTP [apicoplast] <=> Orthophosphate [apicoplast] + dTDP [apicoplast]
915. R07673_c: GDP-L-gulose <=> GDP-L-galactose
916. R01700_m: Enzyme N6-(lipoyl)lysine [mitochondrion] + 2-Oxoglutarate [mitochondrion] <=> [Dihydrolipoyllysine-residue succinyltransferase]S-succinyldihydrolipoyllysine + CO2 [mitochondrion]
917. R03482_c: H2O [cytosol] + N-Acetyl-D-glucosaminylphosphatidylinositol <=> 6-(alpha-D-Glucosaminyl)-1-phosphatidyl-1D-myo-inositol [cytosol] + Acetate
918. T91: 4-Amino-5-hydroxymethyl-2-methylpyrimidine [cytosol_host] <=> 4-Amino-5-hydroxymethyl-2-methylpyrimidine [cytosol]
919. R02235_c: NAD+ [cytosol] + Dihydrofolate <=> Folate [cytosol] + H+ [cytosol] + NADH [cytosol]
920. R01232_c: P1,P4-Bis(5'-guanosyl) tetraphosphate + H2O [cytosol] <=> GTP [cytosol] + GMP [cytosol]
921. R00840_c: Inositol 1-phosphate <=> D-Glucose 6-phosphate
922. Q00091_c: 2'-Hydroxygenistein [cytosol] + Dimethylallyl diphosphate [cytosol] <=> Pyrophosphate [cytosol] + 2,3-dehydrokievitone [cytosol]
923. Q00002_m: 2 O2.- [mitochondrion] + 2 H+ [mitochondrion] <=> active-superoxide-dismutase [mitochondrion] + Oxygen [mitochondrion] + H2O2 [mitochondrion]
924. R01626_a: Acyl-carrier protein [apicoplast] + Malonyl-CoA <=> CoA [apicoplast] + Malonyl-[acyl-carrier protein] [apicoplast]
925. R01068_c: D-Fructose 1,6-bisphosphate <=> Glycerone phosphate [cytosol] + (2R)-2-Hydroxy-3-(phosphonooxy)-propanal [cytosol]
926. T368: NADP+ [cytosol] <=> NADP+ [apicoplast]
927. Q00156_n: 0.31 UTP [nucleus] + 0.14 GTP [nucleus] + 0.45 ATP [nucleus] + 0.1 CTP [nucleus] <=> Pyrophosphate [nucleus] + mRNA_n [nucleus]
928. Q00073_c: Reduced flavodoxin [cytosol] + UTP [cytosol] <=> H2O [cytosol] + Oxidized flavodoxin [cytosol] + dUTP [cytosol]
929. R04097_m: Enzyme N6-(dihydrolipoyl)lysine [mitochondrion] + 3-Methylbutanoyl-CoA [mitochondrion] <=> CoA [mitochondrion] + [Dihydrolipoyllysine-residue (2-methylpropanoyl)transferase]S-(3-methylbutanoyl)dihydrolipoyllysine
930. T150: H+ [cytosol] + L-Tyrosine [cytosol] <=> H+ [apicoplast] + L-Tyrosine [apicoplast]
931. T102: Hexadecanoic acid [cytosol_host] <=> Hexadecanoic acid [cytosol]